alpha-D-Glutamyl phosphate (cpd02339) in ModelSEED biochemistry

formula C5H8NO7P, charge -2, mass 226.0; SMILES [NH3+][C@H](CCC(=O)[O-])C(=O)OP(=O)([O-])[O-]; InChIKey YHMNHCAJNORJNE-GSVOUGTGSA-L

KEGG C03734

Formed in:
- ATP + L-Glutamate <=> ADP + alpha-D-Glutamyl phosphate (rxn00180)
Consumed in:
- NADH + H+ + alpha-D-Glutamyl phosphate <=> NAD + Phosphate + L-Glutamate5-semialdehyde (rxn13071)
- NADPH + H+ + alpha-D-Glutamyl phosphate <=> NADP + Phosphate + L-Glutamate5-semialdehyde (rxn13072)